Cysteine and methionine metabolism in Corynebacterium striatum
Subsystem of iCstrKCNa01FB23 (BioModels MODEL2304270005), a genome-scale metabolic model of Corynebacterium striatum. It holds 20 reactions and 19 genes.

1. Aspartate kinase (ASPK), EC 2.7.2.4
   L-Aspartate + ATP <=> 4-Phospho-L-aspartate + ADP  (cytosol)
   Genes: WP_086892249

2. Aspartate-semialdehyde dehydrogenase (ASAD), EC 1.2.1.11
   L-Aspartate 4-semialdehyde + NADP+ + Phosphate <=> 4-Phospho-L-aspartate + H+ + NADPH  (cytosol)
   Genes: WP_086892248

3. HSDx, EC 1.1.1.3
   L-Homoserine + NAD+ <=> L-Aspartate 4-semialdehyde + H+ + NADH  (cytosol)
   Genes: WP_086891583

4. Homoserine dehydrogenase (NADPH) (HSDy), EC 1.1.1.3
   L-Homoserine + NADP+ <=> L-Aspartate 4-semialdehyde + H+ + NADPH  (cytosol)
   Genes: WP_086891583

5. Homoserine O trans acetylase (HSERTA), EC 2.3.1.31
   Acetyl-CoA + L-Homoserine <=> CoA + O Acetyl L homoserine  (cytosol)
   Genes: WP_086892482

6. Metb1 (METB1), EC 2.5.1.48
   L-Cysteine + O Acetyl L homoserine => Acetate + L-Cystathionine + H+  (cytosol)

7. L-methionine-S-oxide reductase (METSOXR1), EC 1.8.4.14
   L-Methionine Sulfoxide + Reduced thioredoxin => H2O + L-Methionine + Oxidized thioredoxin  (cytosol)
   Genes: WP_086890578 or (WP_086890559 and WP_086890578)

8. Methionine adenosyltransferase (METAT), EC 2.5.1.6
   ATP + H2O + L-Methionine => S-Adenosyl-L-methionine + Phosphate + Diphosphate  (cytosol)
   Genes: WP_086891458

9. Adenosylmethionine decarboxylase (ADMDC), EC 4.1.1.50
   S-Adenosyl-L-methionine + H+ => S-Adenosylmethioninamine + CO2  (cytosol)

10. Spermidine synthase (SPMS), EC 2.5.1.16
   S-Adenosylmethioninamine + Putrescine => 5-Methylthioadenosine + H+ + Spermidine  (cytosol)
   Genes: WP_086890336

11. Methylthioadenosine nucleosidase (MTAN), EC 3.2.2.9
   5-Methylthioadenosine + H2O => 5-Methylthio-D-ribose + Adenine  (cytosol)
   Genes: WP_086890630

12. Homocysteine S-methyltransferase (HCYSMT), EC 2.1.1.10
   S-Adenosyl-L-methionine + L-Homocysteine => S-Adenosyl-L-homocysteine + H+ + L-Methionine  (cytosol)
   Genes: WP_086891913 or WP_086892137

13. S-adenosylhomocysteine nucleosidase (AHCYSNS), EC 3.2.2.9
   S-Adenosyl-L-homocysteine + H2O => Adenine + S-Ribosyl-L-homocysteine  (cytosol)
   Genes: WP_086890630

14. S-ribosylhomocysteine cleavage enzyme (RHCCE), EC 4.4.1.21
   S-Ribosyl-L-homocysteine => 4,5-dihydroxy-2,3-pentanedione + L-Homocysteine  (cytosol)
   Genes: WP_061920295

15. Methionine synthase (METS), EC 2.1.1.13
   5-Methyltetrahydrofolate + L-Homocysteine => L-Methionine + 5,6,7,8-Tetrahydrofolate  (cytosol)
   Genes: WP_086890448 or WP_086891084

16. METS (METS_1), EC 2.1.1.13
   5-Methyltetrahydrofolate + L-Homocysteine => L-Methionine + 5,6,7,8-Tetrahydrofolate  (cytosol)
   Genes: WP_086890448 or WP_086891084

17. Phosphoglycerate dehydrogenase (PGCD), EC 1.1.1.95
   3-Phospho-D-glycerate + NAD+ => 3-Phosphohydroxypyruvate + H+ + NADH  (cytosol)
   Genes: WP_086891503

18. Phosphoserine transaminase (PSERT), EC 2.6.1.52
   3-Phosphohydroxypyruvate + L-Glutamate => 2-Oxoglutarate + O-Phospho-L-serine  (cytosol)
   Genes: WP_086891783

19. Serine O-acetyltransferase (SERAT), EC 2.3.1.30
   Acetyl-CoA + L-Serine <=> O-Acetyl-L-serine + CoA  (cytosol)
   Genes: WP_086890779 or WP_086891425

20. Cysteine synthase (CYSS), EC 2.5.1.65
   O-Acetyl-L-serine + Hydrogen sulfide => Acetate + L-Cysteine  (cytosol)
   Genes: WP_086890780